Pathway: LPS lipid A biosynthesis
Organism: Limosilactobacillus reuteri (strain DSM 20016) (Lactobacillus reuteri)

Class: Bacterial outer membrane biogenesis

Member: Bifunctional protein GlmU, gene glmU (Lreu_0220), UniProt A5VI16, EC 2.7.7.23, 2.3.1.157
  alpha-D-glucosamine 1-phosphate + acetyl-CoA = N-acetyl-alpha-D-glucosamine 1-phosphate + CoA + H(+) [RHEA:13725]
  N-acetyl-alpha-D-glucosamine 1-phosphate + UTP + H(+) = UDP-N-acetyl-alpha-D-glucosamine + diphosphate [RHEA:13509]
  Cofactors: Mg(2+)
  Location: Cytoplasm
  Evidence for the pathway: by sequence model
